MNXR199171: (-)-camphor,reduced putidaredoxin:oxygen oxidoreductase

Reaction: (1S,4S)-camphor + reduced putidaredoxin + O2 = an oxidized putidaredoxin [iron-sulfur] cluster + (1S,4S,5R)-5-hydroxycamphor + H2O
Not balanced or not checked.
Compounds:
- (1S,4S)-camphor (MNXM1108054; chebi:15397), C10H16O, charge 0, SMILES CC1(C)[C@H]2CC[C@]1(C)C(=O)C2
- reduced putidaredoxin (MNXM21520; chebi:14971)
- O2 (MNXM735438; chebi:15379), O2, charge 0, SMILES O=O
- an oxidized putidaredoxin [iron-sulfur] cluster (MNXM12543; metacycM:Oxidized-Putidaredoxins), Fe2S2*8, charge 2, SMILES [*][*][Fe+3]1([*][*])[S-2][Fe+3]([*][*])([*][*])[S-2]1
- (1S,4S,5R)-5-hydroxycamphor (MNXM97356; metacycM:CPD-14062), C10H16O2, charge 0, SMILES CC1(C)[C@@H]2CC(=O)[C@@]1(C)C[C@H]2O
- H2O (WATER; mnx:WATER), H2O, charge 0, SMILES [H]O[H]
EC numbers: 1.14.15.1 (camphor 5-monooxygenase)

The same reaction in each source database:
- KEGG R13092 ((-)-camphor,reduced putidaredoxin:oxygen oxidoreductase): (-)-Camphor + Reduced putidaredoxin + Oxygen <=> (-)-3-exo-Hydroxycamphor + Oxidized putidaredoxin + H2O
